Caption: A subset of the fatty acid elongation pathway. Structures correspond to FabB, FabI and FabH, three among the 15 top-ranked candidates in the scoring pipeline for drug target selection in Kp. Representation of the most druggable pocket is shown in yellow within the structures. Green nodes indicate proteins that were top-ranked in our analyses. Conservation (in percent) of each protein in 38 pathogenic Kp genomes is also shown.
Paper: An integrative, multi-omics approach towards the prioritization of Klebsiella pneumoniae drug targets. Pablo Ivan Pereira Ramos, et al. Sci Rep. 2018;8:10755. PMC6050338, F4
Pathway figure: A subset of the fatty acid elongation pathway
